Pathway: L-leucine biosynthesis
Organism: Yersinia pseudotuberculosis serotype O:3 (strain YPIII)

Class: Amino-acid biosynthesis

Sub-pathway: L-leucine from 3-methyl-2-oxobutanoate
Step 1 of 4: 2-isopropylmalate synthase, gene leuA (YPK_3535), UniProt B1JK98, EC 2.3.3.13
  3-methyl-2-oxobutanoate + acetyl-CoA + H2O = (2S)-2-isopropylmalate + CoA + H(+) [RHEA:21524]
  Cofactors: Mn(2+)
  Location: Cytoplasm
  Evidence for the pathway: by sequence model
Step 2 of 4: 3-isopropylmalate dehydratase large subunit, gene leuC (YPK_3537), UniProt B1JKA0, EC 4.2.1.33
  (2R,3S)-3-isopropylmalate = (2S)-2-isopropylmalate [RHEA:32287]
  Cofactors: [4Fe-4S] cluster
  Evidence for the pathway: by sequence model
Step 2 of 4: 3-isopropylmalate dehydratase small subunit, gene leuD (YPK_3538), UniProt B1JKA1, EC 4.2.1.33
  (2R,3S)-3-isopropylmalate = (2S)-2-isopropylmalate [RHEA:32287]
  Function: Catalyzes the isomerization between 2-isopropylmalate and 3-isopropylmalate, via the formation of 2-isopropylmaleate.
  Evidence for the pathway: by sequence model
